Lrp1b (MGI:MGI:2151136)
Organism: Mus musculus
Type: Gene Ontology causal activity model

Annotated activities:
- Lrp1b has low-density lipoprotein particle receptor activity [direct assay: PMID 15082773]
- Lrp1b acts causally upstream of or within in utero embryonic development [mutant phenotype: PMID 20383322]
- Lrp1b has protein binding; input Aip [physical interaction: PMID 15082773]
- Lrp1b has protein binding; input Dlg4 [physical interaction: PMID 15082773]
- Lrp1b has protein binding; input Lrpap1 [physical interaction: PMID 15082773]
Other statements:
- Lrp1b (located in membrane) [direct assay: PMID 15082773]
- Lrp1b (part of signaling receptor complex) [sequence orthology: PMID 23382219]